Target: ABI1+BRK1+CYFIP1+NCKAP1+WASF1
Organism: Homo sapiens
Identifier: complex of Q7L576_Q8IZP0_Q8WUW1_Q92558_Q9Y2A7

Regulation collected from pathway and interaction resources:
1. NHS (Actin remodeling regulator NHS) activates ABI1+BRK1+CYFIP1+NCKAP1+WASF1 [SIGNOR; PMID 20332100]
2. Signalling regulators without a cited paper, each activates ABI1+BRK1+CYFIP1+NCKAP1+WASF1: ARF1, RAC1 [KEGG-MEDICUS]

Intercellular roles and location: intracellular